Curated chemical-gene interactions, Comparative Toxicogenomics Database
Organism: organism not stated

Effects on cell and tissue processes:
- the compound results in increased cell population proliferation, in Enterochromaffin-like Cells (PMID 7569754)
- PD 136450 inhibits the reaction [the compound results in increased cell population proliferation], in Enterochromaffin-like Cells (PMID 7569754)

Compound: B 823-08 (MeSH C049708)
